Complex: NCOA1-NR1H4 complex
Species: Homo sapiens
Database: CORUM
Description: Formation of the NCOA1-NR1H4 complex is enhanced by the FXR agonist chenodiol (CDCA) but not by ursodiol (UDCA).
Synonyms: SRC1-FXR complex
Functions: nucleus; cellular response to bile acid
Drugs: Using GST-pulldown experiments, it was shown that chenodiol increases the formation of the NCOA1-NR1H4 complex (PMID: 14684751).
Cell line: in vitro
Purification: gst pull down; scintillation proximity assay
Reference: PMID 14684751

Subunits (2):
- NCOA1 (nuclear receptor coactivator 1): Nuclear receptor coactivator 1
- NR1H4 (nuclear receptor subfamily 1 group H member 4): Bile acid receptor
